lipid IVA (Vibrio cholerae serogroup O1 El Tor) (cpd46814) in ModelSEED biochemistry

formula C64H118N2O23P2, charge -4, mass 1345.583; SMILES CCCCCCCCCCC[C@@H](O)CC(=O)N[C@H]1[C@H](OC[C@H]2O[C@H](OP(=O)([O-])[O-])[C@H](NC(=O)C[C@H](O)CCCCCCCCCCC)[C@@H](OC(=O)C[C@H](O)CCCCCCCCC)[C@@H]2O)O[C@H](CO)[C@@H](OP(=O)([O-])[O-])[C@@H]1OC(=O)C[C@H](O)CCCCCCCCC; InChIKey ZWYSPTKZXHBFOJ-DHTDKCAWSA-J

MetaCyc CPD2G6Z-5

Formed in:
- ATP + lipid A disaccharide (Vibrio cholerae serogroup O1 El Tor) <=> ADP + H+ + lipid IVA (Vibrio cholerae serogroup O1 El Tor) (rxn60130)
Consumed in:
- CMP-KDO + lipid IVA (Vibrio cholerae serogroup O1 El Tor) => CMP + H+ + alpha-Kdo-(2->6)-lipid IVA (Vibrio cholerae serogroup O1 El Tor) (rxn59072)